7-Oxoheptanoic acid <=> 7-Mercaptoheptanoic acid
KEGG reaction R10397

Equation
7-Oxoheptanoic acid <=> 7-Mercaptoheptanoic acid

Compounds
7-Oxoheptanoic acid (C16590, C7H12O3)
7-Mercaptoheptanoic acid (C16593, C7H14O2S)

Substrate-product pairs
7-Oxoheptanoic acid / 7-Mercaptoheptanoic acid (RC02444)

Pathways
Methane metabolism (map00680)
Metabolic pathways (map01100)
Microbial metabolism in diverse environments (map01120)

Comment
incomplete reaction
enzyme not yet characterized

References
Howell DM et al. Identification of enzymes homologous to isocitrate dehydrogenase that are involved in coenzyme B and leucine biosynthesis in methanoarchaea. J Bacteriol 182:5013-6 (2000) PMID:10940051
